Curated chemical-gene interactions, Comparative Toxicogenomics Database
Organism: Homo sapiens

Interactions in context:
- the compound inhibits the reaction [Lipopolysaccharides results in increased expression of PTGS1 mRNA] (PMID 33149750)
- [peoniflorin co-treated with the compound co-treated with Amygdalin] inhibits the reaction [Lipopolysaccharides results in increased expression of PTGS1 mRNA] (PMID 33149750)
- the compound inhibits the reaction [Lipopolysaccharides results in increased expression of PTGS2 mRNA] (PMID 33149750)
- [peoniflorin co-treated with the compound co-treated with Amygdalin] inhibits the reaction [Lipopolysaccharides results in increased expression of PTGS2 mRNA] (PMID 33149750)

Effects on cell and tissue processes:
- the compound results in increased negative regulation of intracellular calcium activated chloride channel activity, in HEK293 Cells (PMID 30859657)
- the compound results in increased negative regulation of voltage-gated chloride channel activity, in HEK293 Cells (PMID 30859657)

Compound: benzoylpaeoniflorin (MeSH C047591)
